Larval feeding behavior enabled by keap1a, keap1b and nfe2l2a Drer
GO-CAM causal activity model. Organism: Danio rerio.

Activities:
1. activity of keap1a [genetic interaction: PMID 36934645]
   is causally upstream of or within larval feeding behavior [genetic interaction: PMID 36934645]

2. activity of keap1b [genetic interaction: PMID 36934645]
   is causally upstream of or within larval feeding behavior [genetic interaction: PMID 36934645]

3. activity of nfe2l2a [genetic interaction: PMID 36934645]
   is causally upstream of or within larval feeding behavior [genetic interaction: PMID 36934645]
Other statements:
- keap1a
- keap1b
- larval feeding behavior
- molecular_function
- nfe2l2a

Gene products: keap1a, keap1b, nfe2l2a